Reaction: 2 NADH + 2 H+ + (1S)-(+)-Camphorquinone <-> 2 NAD+ + 1,7,7-trimethylbicyclo[2.2.1]heptane-2,3-diol (SABIO-RK)
MetaNetX Reaction: MNXR130964

Rattus norvegicus: 3(or 17)beta-hydroxysteroid dehydrogenase (EC 1.1.1.51), Akr1c12 (Q2MHD9). Source: Molecular cloning of a novel type of rat cytoplasmic 17beta-hydroxysteroid dehydrogenase distinct from the type 5 isozyme (PMID 16788056).
  H+ + NADH + (1S)-(+)-Camphorquinone => NAD+ + 1,7,7-trimethylbicyclo[2.2.1]heptane-2,3-diol; tissue liver; rate law Michaelis-Menten; recombinant; pH 7.4, 25 °C; kcat/Km((1S)-(+)-Camphorquinone) 1.833e+05 M^-1 s^-1, Km((1S)-(+)-Camphorquinone) 9.9e-06 M, kcat 1.883 s^-1, concentration(NADH) 0.0001 M